PSMA2 (Homo sapiens): relations recorded in Comparative Toxicogenomics Database
This database curates links between chemicals and genes. Its gene-to-gene pairs are inferred by rule, often only because both genes are linked to the same chemical, so the cited papers may not show a direct effect.

PSMA2 has its expression controlled by DCD; INS [PMID 28628672]; NFE2L1 [PMID 27345029].
PSMA2 has its state changed by AQP7 [PMID 11972053, 32406909]; AQP9 [PMID 11972053, 19341753, 32406909]; AS3MT [PMID 28537708, 32406909]; CTSL [PMID 23968587, 32406909]; GSTO1 [PMID 16930657, 32406909]; PNP [PMID 12928150, 19248796, 32406909]; SLCO1B1 [PMID 16479312, 32406909].
PSMA2 is affected by (+)-catechin [PMID 24763279]; (-)-epigallocatechin 3-gallate [PMID 31195006]; 3-isobutyl-1-methyl-7H-xanthine [PMID 28628672]; 4,4'-sulfonyldiphenol [PMID 28628672]; CGP 52608 [PMID 28238834]; Delta(9)-tetrahydrocannabinol [PMID 18454173]; Eicosapentaenoic Acid [PMID 15451026]; FR900359 [PMID 37730182]; Lactic Acid [PMID 30851411]; N-benzyloxycarbonyl-L-leucyl-L-leucyl-L-leucinal [PMID 31806706]; Resveratrol [PMID 23557933]; aflatoxin B1 [PMID 27153756]; aristolochic acid A [PMID 33212167]; arsenite(3-) [PMID 32406909]; atrazine [PMID 22378314]; bisphenol A [PMID 21786754, 29275510, 30903817, 34186270, 37567409]; bisphenol F [PMID 28628672]; caffeine [PMID 31195006]; cisplatin [PMID 21858171, 27392435]; cobalt dichloride [PMID 19376846]; copper(II) sulfate [PMID 19549813]; cyclosporin A [PMID 25562108]; dexamethasone [PMID 28628672]; dicrotophos [PMID 28302478]; diethylstilbestrol [PMID 36621641].
PSMA2 is affected by disodium selenite [PMID 18175754]; diuron [PMID 35967413]; doxorubicin [PMID 17346995]; epoxomicin [PMID 27345029]; hydralazine [PMID 17183730]; hydrogen peroxide [PMID 20044591]; indometacin [PMID 28628672]; ivermectin [PMID 32959892]; methotrexate [PMID 24736981]; methyl methanesulfonate [PMID 23649840]; ozone [PMID 35430440]; piroxicam [PMID 21858171]; rotenone; sodium dodecyl sulfate [PMID 21469165]; sunitinib [PMID 31533062]; temozolomide [PMID 31758290]; thapsigargin [PMID 22378314]; tunicamycin [PMID 17127020, 22378314]; valproic acid [PMID 17183730, 21318169, 23179753, 25979313]; vorinostat [PMID 27188386].
PSMA2 is in a complex with G3BP1; RORA.